Net1 (MGI:MGI:1927138)
GO-CAM causal activity model. Organism: Mus musculus.

Annotated activities:
- Net1 acts causally upstream of or within positive regulation of substrate adhesion-dependent cell spreading [PMID 23184663]
- Net1 acts causally upstream of or within myoblast migration (occurs in limb) [PMID 22987639]
- Net1 has small GTPase binding [PMID 23184663]
Other statements:
- Net1 (located in nucleus) [PMID 23184663]
- Net1 (located in plasma membrane) [PMID 23184663]